Automatic matches of the figure's words to Homo sapiens gene names (unchecked): MCU, PLN, CAV1, CAV2, HRC, TRDN, BCR, DAO

Caption: The KEGG calcium signaling pathway. Genes of the calcium pathway that carry a mutation in at least one case of uveal melanoma are indicated in red.
Paper: Secondary Somatic Mutations in G-Protein-Related Pathways and Mutation Signatures in Uveal Melanoma. Francesca Piaggio, et al. Cancers (Basel). 2019 Nov;11(11):1688. PMC6896012, F1
Pathway figure: The KEGG calcium signaling pathway
